EC 3.5.5.5: Arylacetonitrilase (BRENDA) (part 3 of 4)
Reaction: 4-Chlorophenylacetonitrile + 2 H2O = 4-chlorophenylacetate + NH3

Protein in Neurospora crassa: studied in [Petrickova 2012a]; B23G1.100 (V5IPE4) [Petrickova 2012b]
Natural substrates and products in Neurospora crassa: phenylacetonitrile + 2 H2O -> phenylacetate + NH3 [Petrickova 2012a]
Substrates and products in Neurospora crassa: 2-hydroxy-2-phenylacetonitrile + 2 H2O -> 2-hydroxy-2-phenylacetate + NH3 (i.e. (R,S)-mandelonitrile) [Petrickova 2012a]; phenylacetonitrile + 2 H2O -> phenylacetate + NH3 (preferred substrate) [Petrickova 2012a]; phenylpropionitrile + 2 H2O -> phenylpropionate + NH3 [Petrickova 2012a]; (R,S)-2-phenylpropionitrile + 2 H2O -> 2-phenylpropionic acid + NH3 (the enzyme exhibits a low degree of enantioselectivity toward this substrate (e.e. 35% for the (R)-acid at 35% conversion)) [Petrickova 2012b]; (R,S)-mandelonitrile + 3 H2O -> mandelic acid + mandelamide + NH3 (the end product of (R,S)-mandelonitrile transformation at pH 5.0 consists of 40% mandelamide (relative to the total amount of products formed). It is observed that the production of mandelamide is delayed compared to the production of mandelic acid) [Petrickova 2012b]
KM in Neurospora crassa: 1.3 mM for phenylpropionitrile (pH 8.0, 30°C, recombinant enzyme) [Petrickova 2012a]; 2 mM for phenylacetonitrile (pH 8.0, 30°C, recombinant enzyme) [Petrickova 2012a]; 3.4 mM for 2-hydroxy-2-phenylacetonitrile (pH 8.0, 30°C, recombinant enzyme) [Petrickova 2012a]
Function in Neurospora crassa: evolution (the nitrilase from Neurospora crassa is related to aliphatic nitrilase, EC 3.5.5.7) [Petrickova 2012a]
Variants in Neurospora crassa: H170N (the mutant exhibits a decreased activity for (R,S)-2-phenylpropionitrile compared to the wild type enzyme) [Petrickova 2012b]; W168A (the mutant forms significantly increases amounts of mandelamide and 2-phenylpropionamide and demonstrates an almost complete inversion of enantioselectivity for the conversion of (R,S)-2-phenylpropionitrile (from R- to S-selectivity)) [Petrickova 2012b]
pH optimum in Neurospora crassa: 8-8.5 [Petrickova 2012a]; 7 [Petrickova 2012b]
pH range in Neurospora crassa: 4.5 (about 45% activity at pH 4.5 compared to the pH optimum at 7.0) [Petrickova 2012b]; 5 (about 70% activity at pH 5.0 compared to the pH optimum at 7.0) [Petrickova 2012b]
Temperature optimum in Neurospora crassa: 38 °C [Petrickova 2012a]
pH stability in Neurospora crassa: 6.5-9 (purified recombinant enzyme, room temperature, 2 h, 80-100% activity remaining) [Petrickova 2012a]; 9.5 (purified recombinant enzyme, room temperature, 2 h, 65% activity remaining) [Petrickova 2012a]; 10 (purified recombinant enzyme, room temperature, 2 h, 20% activity remaining) [Petrickova 2012a]; 11 (purified recombinant enzyme, room temperature, 2 h, 10% activity remaining) [Petrickova 2012a]
Thermal stability in Neurospora crassa: 25 °C (purified recombinant enzyme, pH 8.0, 1 h, 90% activity remaining) [Petrickova 2012a]; 35 °C (purified recombinant enzyme, pH 8.0, 1 h, 80% activity remaining) [Petrickova 2012a]; 40 °C (purified recombinant enzyme, pH 8.0, 1 h, 40% activity remaining) [Petrickova 2012a]; 45 °C (and above, purified recombinant enzyme, pH 8.0, 1 h, no activity remaining) [Petrickova 2012a]
Cloning in Neurospora crassa: expression in Escherichia coli strain BL21-Gold (DE3) [Petrickova 2012a]; expressed in Escherichia coli JM109 cells [Petrickova 2012b]
Purification in Neurospora crassa: recombinant enzyme 2.4fold from Escherichia coli strain BL21-Gold(DE3) to near homogeneity [Petrickova 2012a]
Names used in Neurospora crassa: Arylacetonitrilase [Petrickova 2012b]; NIT [Petrickova 2012b]

Protein in Alcaligenes sp.: L7RY40 [Bhatia 2014]
Substrates and products in Alcaligenes sp.: diphenylacetonitrile + H2O -> diphenylacetic acid + NH3 [Bhatia 2014]; mandelonitrile + 2 H2O -> mandelic acid + NH3 [Bhatia 2014]; the purified enzyme has very little activity against heterocyclic and aliphatic nitriles like 2-cyanopyridine and 4-cyanopyridine, and no activity is recorded against aromatic nitriles like benzonitrile, 4-hydroxynitrile, and tolunitrile [Bhatia 2014]; phenylacetonitrile + 2 H2O -> phenylacetic acid + NH3 (best substrate) [Bhatia 2014]
Metals and ions in Alcaligenes sp.: Zn2+, Na+, and K+ show very little effect on arylacetonitrilase activity [Bhatia 2014]
Inhibitors (-) in Alcaligenes sp.: Ca2+ (about 50% inhibition at 1 mM) [Bhatia 2014]; Cd2+ (about 50% inhibition at 1 mM) [Bhatia 2014]; Co2+ (77% inhibition at 1 mM) [Bhatia 2014]; Cs+ (about 50% inhibition at 1 mM) [Bhatia 2014]; Cu2+ (87% inhibition at 1 mM) [Bhatia 2014]; dithiothreitol (about 50% inhibition at 1 mM) [Bhatia 2014]; Hg2+ (98% inhibition at 1 mM) [Bhatia 2014]; Mg2+ (91% inhibition at 1 mM) [Bhatia 2014]; Mn2+ (about 50% inhibition at 1 mM) [Bhatia 2014]; EDTA shows very little effect on arylacetonitrilase activity [Bhatia 2014]
KM in Alcaligenes sp.: 13 mM for mandelonitrile (at pH 6.5 and 30°C) [Bhatia 2014]
kcat in Alcaligenes sp.: 26 s-1 for mandelonitrile (at pH 6.5 and 50°C) [Bhatia 2014]
Subunits in Alcaligenes sp.: homooctamer (8 * 60000, SDS-PAGE) [Bhatia 2014]
Molecular weight in Alcaligenes sp.: 60000 Da (8 * 60000, SDS-PAGE) [Bhatia 2014]; 520000 Da (gel filtration) [Bhatia 2014]
pH optimum in Alcaligenes sp.: 6.5 [Bhatia 2014]
Temperature optimum in Alcaligenes sp.: 50 °C [Bhatia 2014]
Thermal stability in Alcaligenes sp.: 15-55 °C (exposure of the enzyme at 15, 25, and 35°C for 5 h causes 8%, 15%, and 28% decrease in arylacetonitrilase activity, respectively. A further increase in the temperature to 45 and 55°C results in 58% and 90% decrease in activity, respectively. The half-life of this enzyme at 15, 25, 35, 45, 50, and 55°C is 31 h, 16 h, 9 h, 4 h 30 min, 3 h 20 min, and 2 h 40 min, respectively) [Bhatia 2014]
Stability in Alcaligenes sp.: in citrate buffer, the activity of the enzyme increases with the increase in the pH (4.0-5.5), whereas in borate and carbonate buffers very little activity is observed [Bhatia 2014]
Purification in Alcaligenes sp.: ammonium sulfate precipitation, DEAE-Sepharose column chromatography, and Sephacryl S-300 gel filtration [Bhatia 2014]
Names used in Alcaligenes sp.: arylacetonitrile-hydrolyzing nitrilase [Bhatia 2014]; arylacetonitrile-specific nitrilase [Bhatia 2014]

Protein in Pseudomonas fluorescens EBC191: studied in [Kiziak 2005, Rustler 2008a, Kiziak 2007, Baum 2012, Sosedov 2015]; nitA (Q5EG61) [Sosedov 2009, Mateo 2006a, Mateo 2006b, Eppinger 2019, Brunner 2018]
Natural substrates and products in Pseudomonas fluorescens EBC191: 2-acetyloxy-2-methylphenylacetonitrile + 2 H2O -> 2-acetyloxy-2-methylphenylacetic acid + NH3 [Baum 2012]
Substrates and products in Pseudomonas fluorescens EBC191: 2-thiopheneacetonitrile + H2O -> 2-thiopheneacetic acid + NH3 (625% of the activity with mandelonitrile, 1.5% of product is amide) [Kiziak 2005]; 3-thiopheneacetonitrile + H2O -> 3-thiopheneacetic acid + NH3 (107% of the activity with mandelonitrile, 1.5% of product is amide) [Kiziak 2005]; mandelonitrile + 2 H2O -> mandelic acid + NH3 (31% enantiomeric excess for R-configuration in acid formation, 19% of product is amide with 85% enantiomeric excess for S-configuration) [Kiziak 2005]; enzyme acts as nitrilase and hydratase. relative amounts of amides formed from different nitriles increase with an increasing negative inductive effect of the substituent in 2-position. Acids and amides formed from chiral nitriles demonstrate mostly opposite enantiomeric excess [Kiziak 2005]; phenylacetonitrile + 2 H2O -> phenylacetic acid + NH3 (206% of the activity with mandelonitrile, 3.9% of product is amide) [Kiziak 2005]; (S)-mandelonitrile + 2 H2O -> (S)-mandelic acid + NH3 [Rustler 2008a]; 2-phenylpropionitrile + 2 H2O -> 2-phenylpropionic acid + NH3 (product: (R)-2-phenylpropionic acid is preferentially formed) [Kiziak 2007]; mandelonitrile + 2 H2O -> mandelic acid + NH3 (product: slight preference for the formation of (R)-mandelic acid) [Kiziak 2007]; (S)-mandelonitrile + 2 H2O -> (S)-mandelic acid + NH3 (product: the product is 94% enantiomeric pure (S)-isomer, the formation of ca 50% (S)-mandeloamide is observed) [Sosedov 2009, Mateo 2006b]; mandelonitrile + 2 H2O -> mandelic acid + NH3 [Mateo 2006a, Baum 2012]; 2-phenylbutyronitrile + 2 H2O -> 2-phenylbutyric acid + NH3 [Baum 2012]; 2-phenylpropionitrile + 2 H2O -> 2-phenylpropionic acid + NH3 [Baum 2012]; the nitrilase from strain EBC191 hydrolyzes a wide range of arylacetonitriles, such as 2-phenylpropionitrile (2-methylphenylacetonitrile), 2-phenylbutyronitrile, or 2-phenylvaleronitrile, and also alpha-hydroxynitriles, such as mandelonitrile, with rather high specific activities. The enzyme catalyzes the reactions of nitrilase, EC 3.5.5.1, and arylacetonitrilase, EC 3.5.5.5, substrate specificity and enantioselectivity, overview. Steric hindrance with amino acid residue Tyr54 impairs the binding or conversion of sterically demanding substrates, homology modelling [Baum 2012]; (R,S)-2-phenylpropionitrile + 2 H2O -> (S)-2-phenylpropionic acid + NH3 (product: ee 66%) [Sosedov 2015]; (R,S)-mandelonitrile + 2 H2O -> (R)-mandelic acid + NH3 (product: ee 22%) [Sosedov 2015]
Substrates and products in Pseudomonas fluorescens EBC191: (R,S)-phenylglycinonitrile + H2O -> (S)-phenylglycine + phenylglycine amide + NH3 (the wild-type enzyme, the previous mainly converts (R,S)-phenylglycinonitrile to (S)-phenylglycine with a low degree of enantioselectivity (ee 42%). In addition, about 8% of phenylglycine amide with a surplus of the (S)-enantiomer (ee 75%) is formed) [Eppinger 2019]; 2-chloropropionitrile + H2O -> ? + NH3 (86% compared to the activity with 3-hexenedinitrile) [Brunner 2018]; 2-hydroxy-3-butenenitrile + H2O -> ? + NH3 (8% compared to the activity with 3-hexenedinitrile) [Brunner 2018]; 2-hydroxybutyronitrile + H2O -> ? + NH3 (3% compared to the activity with 3-hexenedinitrile) [Brunner 2018]; 2-methyl-3-butenenitrile + H2O -> ? + NH3 (3% compared to the activity with 3-hexenedinitrile) [Brunner 2018]; the enzyme shows preference for unsaturated aliphatic substrates containing 5-6 carbon atoms. Increased reaction rates are also found for aliphatic nitriles carrying electron withdrawing substituents (e.g. chloro- or hydroxy-groups) close to the nitrile group. Aliphatic dinitriles are attacked only at one of the nitrile groups and with most of the tested dinitriles the monocarboxylates are detected as major products. Substrates converted with 1% less compared to the activity with 3-hexenedinitrile: 2-methylbutyronitrile, decanedinitrile, octanedinitrile, cis,trans-crotononitrile, popionitrile, isovaleronitrile, lactonitrile, butyronitrile, [Brunner 2018]

Protein in Trichoderma virens Gv29-8: TRIVIDRAFT_77162 (G9N4E3) [Vesela 2016]
Substrates and products in Trichoderma virens Gv29-8: 1,2-phenylenediacetonitrile + H2O -> 1,2-phenylenediacetic acid + NH3 [Vesela 2016]; 1,3-phenylenediacetonitrile + H2O -> 1,3-phenylenediacetic acid + NH3 [Vesela 2016]; 1,4-phenylenediacetonitrile + H2O -> 1,4-phenylenediacetic acid + NH3 [Vesela 2016]; 2-cyanopyridine + 2 H2O -> pyridine 2-carboxylic acid + NH3 [Vesela 2016]; 3-cyanopyridine + H2O -> pyridine 3-carboxylic acid + NH3 [Vesela 2016]; 4-cyanopyridine + H2O -> pyridine 4-carboxylic acid + NH3 [Vesela 2016]; benzonitrile + 2 H2O -> benzoic acid + NH3 [Vesela 2016]; cyanophenyl acetonitrile + H2O -> ? [Vesela 2016]; fumaronitrile + H2O -> fumaric acid + NH3 [Vesela 2016]; very low activity with: (R,S)-Mandelonitrile [Vesela 2016]; phenylacetonitrile + 2 H2O -> phenylacetate + NH3 [Vesela 2016]
pH optimum in Trichoderma virens Gv29-8: 8 (assay at) [Vesela 2016]
Temperature optimum in Trichoderma virens Gv29-8: 30 °C (assay at) [Vesela 2016]
Names used in Trichoderma virens Gv29-8: NitTv [Vesela 2016]

Protein in Auricularia delicata: nit (A0A0P1DJE3) [Vesela 2016]
Substrates and products in Auricularia delicata: (R,S)-mandelonitrile + 3 H2O -> mandelic acid + mandelamide + NH3 [Vesela 2016]; 1,2-phenylenediacetonitrile + H2O -> 1,2-phenylenediacetic acid + NH3 (low activity) [Vesela 2016]; 1,3-phenylenediacetonitrile + H2O -> 1,3-phenylenediacetic acid + NH3 [Vesela 2016]; 1,4-phenylenediacetonitrile + H2O -> 1,4-phenylenediacetic acid + NH3 [Vesela 2016]; 2-cyanophenyl acetonitrile + H2O -> ? [Vesela 2016]; 4-cyanophenyl acetonitrile + H2O -> ? [Vesela 2016]; 4-cyanopyridine + H2O -> pyridine 4-carboxylic acid + NH3 (low activity) [Vesela 2016]; fumaronitrile + H2O -> fumaric acid + NH3 [Vesela 2016]; very low activity with: benzonitrile, 2-cyanopyridine, 3-cyanopyridine [Vesela 2016]; phenylacetonitrile + 2 H2O -> phenylacetate + NH3 [Vesela 2016]
pH optimum in Auricularia delicata: 8 (assay at) [Vesela 2016]
Temperature optimum in Auricularia delicata: 30 °C (assay at) [Vesela 2016]
Names used in Auricularia delicata: NitAd [Vesela 2016]

Protein in Aspergillus luchuensis: nit2 (G7X8S6) [Vesela 2016]
Substrates and products in Aspergillus luchuensis: (R,S)-mandelonitrile + 3 H2O -> mandelic acid + mandelamide + NH3 [Vesela 2016]; 1,2-phenylenediacetonitrile + H2O -> 1,2-phenylenediacetic acid + NH3 (low activity) [Vesela 2016]; 1,3-phenylenediacetonitrile + H2O -> 1,3-phenylenediacetic acid + NH3 [Vesela 2016]; 1,4-phenylenediacetonitrile + H2O -> 1,4-phenylenediacetic acid + NH3 [Vesela 2016]; 2-cyanophenyl acetonitrile + H2O -> ? [Vesela 2016]; 4-cyanophenyl acetonitrile + H2O -> ? [Vesela 2016]; fumaronitrile + H2O -> fumaric acid + NH3 [Vesela 2016]; very low activity with: benzonitrile, 2-cyanopyridine, 3-cyanopyridine, 4-cyanopyridine [Vesela 2016]; phenylacetonitrile + 2 H2O -> phenylacetate + NH3 [Vesela 2016]
pH optimum in Aspergillus luchuensis: 8 (assay at) [Vesela 2016]
Temperature optimum in Aspergillus luchuensis: 30 °C (assay at) [Vesela 2016]
Names used in Aspergillus luchuensis: NitAk2 [Vesela 2016]

Protein in Macrophomina phaseolina: MPH_08355 (K2QXC4) [Vesela 2016]
Substrates and products in Macrophomina phaseolina: (R,S)-mandelonitrile + 3 H2O -> mandelic acid + mandelamide + NH3 [Vesela 2016]; 1,2-phenylenediacetonitrile + H2O -> 1,2-phenylenediacetic acid + NH3 [Vesela 2016]; 1,3-phenylenediacetonitrile + H2O -> 1,3-phenylenediacetic acid + NH3 (high activity) [Vesela 2016]; 1,4-phenylenediacetonitrile + H2O -> 1,4-phenylenediacetic acid + NH3 [Vesela 2016]; 2-cyanophenyl acetonitrile + H2O -> ? [Vesela 2016]; 4-cyanophenyl acetonitrile + H2O -> ? (high activity) [Vesela 2016]; fumaronitrile + H2O -> fumaric acid + NH3 [Vesela 2016]; very low activity with: benzonitrile, 2-cyanopyridine, 3-cyanopyridine, 4-cyanopyridine [Vesela 2016]; phenylacetonitrile + 2 H2O -> phenylacetate + NH3 [Vesela 2016]
pH optimum in Macrophomina phaseolina: 8 (assay at) [Vesela 2016]
Temperature optimum in Macrophomina phaseolina: 30 °C (assay at) [Vesela 2016]
Names used in Macrophomina phaseolina: NitMp [Vesela 2016]

Protein in Alcaligenes faecalis JM3: JM3 [Mauger 1990, Nagasawa 1990]
Substrates and products in Alcaligenes faecalis JM3: 2-thiopheneacetonitrile + H2O -> 2-thiopheneacetic acid + NH3 [Mauger 1990]; 3-indoleacetonitrile + H2O -> 3-indoleacetic acid + NH3 [Mauger 1990]; 3-thiopheneacetonitrile + H2O -> 3-thiopheneacetic acid + NH3 [Mauger 1990]; 4-chlorobenzylcyanide + H2O -> 4-chlorophenylacetic acid + NH3 [Mauger 1990]; 4-fluorobenzylcyanide + H2O -> 4-fluorophenylacetic acid + NH3 [Mauger 1990]; 3-indoleacetonitrile + H2O -> 3-indoleacetic acid + NH3 (at 9% the rate of 4-chlorobenzylcyanide hydrolysis) [Nagasawa 1990]; 4-bromobenzylcyanide + H2O -> ? (at 26% the rate of 4-chlorobenzylcyanide hydrolysis) [Nagasawa 1990]; 4-chlorobenzylcyanide + H2O -> 4-chlorophenylacetic acid + NH3 (i.e. p-chlorophenylacetonitrile, best substrate) [Nagasawa 1990]; 4-fluorobenzylcyanide + H2O -> 4-fluorophenylacetic acid + NH3 (i.e. p-fluorophenylacetonitrile, at 96% the rate of 4-chlorobenzylcyanide hydrolysis) [Nagasawa 1990]; very poor substrates (less than 1.5% the rate of 4-chlorobenzylcyanide hydrolysis) are 1,4-dichlorobenzylcyanide, 4-nitrobenzylcyanide, 2-pyridineacetonitrile, 2-phenylpropionitrile, 1-naphthylacetonitrile, diphenylacetonitrile, o-xylenedicyanide, acetonitrile (i.e. methylcyanide). No substrates are 2,6-dichlorobenzylcyanide, allylcyanide, propionitrile, aminoacetonitrile, iminodiacetonitrile, methacrylonitrile, crotonitrile, benzonitrile, 2- or 3-cyanopyridine, cyanopyrazine, 2-thiophenecarbonitrile or 2-furaneacrylonitrile [Nagasawa 1990]

Protein in Exophiala oligosperma: studied in [Rustler 2008b]
Substrates and products in Exophiala oligosperma: 2-hydroxy-3-butenenitrile + H2O -> 2-hydroxy-3-butenoic acid + NH3 [Rustler 2008b]; 3-cyanopyridine + 2 H2O -> nicotinic acid + NH3 (208% of the rate with benzonitrile, cell extract) [Rustler 2008b]; 4-cyanopyridine + 2 H2O -> 4-pyridinecarboxylic acid + NH3 (512% of the rate with benzonitrile, cell extract) [Rustler 2008b]; acrylonitrile + H2O -> acrylic acid + NH3 (121% of the rate with benzonitrile, cell extract) [Rustler 2008b]; benzonitrile + 2 H2O -> benzoic acid + NH3 [Rustler 2008b]; enzyme converts the isomers carrying a substituent in the meta-position with higher relative activities than the corresponding para- or ortho-substituted isomers. Aliphatic substrates such as acrylonitrile and 2-hydroxy-3-butenenitrile are also hydrolysed [Rustler 2008b]; phenylacetonitrile + 2 H2O -> phenylacetate + NH3 (22% of the rate with benzonitrile, cell extract) [Rustler 2008b]
Activators (+) in Exophiala oligosperma: expression is induced by growing the strain in the presence of different nitriles and /or complex or inorganic nitrogen sources. The highest nitrile hydrolysing activity is observed with cells grown with 2-cyanopyridine and NaNO3 [Rustler 2008b]

Protein in Aspergillus niger CBS 513.88: An16g00550 (A2R6M7), A9QXE0 [Petrickova 2012a]; An16g00550 (A2R6M7) [Petrickova 2012b]
Natural substrates and products in Aspergillus niger CBS 513.88: phenylacetonitrile + 2 H2O -> phenylacetate + NH3 [Petrickova 2012a]
Substrates and products in Aspergillus niger CBS 513.88: 2-hydroxy-2-phenylacetonitrile + 2 H2O -> 2-hydroxy-2-phenylacetate + NH3 (i.e. (R,S)-mandelonitrile) [Petrickova 2012a]; phenylacetonitrile + 2 H2O -> phenylacetate + NH3 (preferred substrate) [Petrickova 2012a]; phenylpropionitrile + 2 H2O -> phenylpropionate + NH3 [Petrickova 2012a]; (R,S)-2-phenylpropionitrile + 2 H2O -> 2-phenylpropionic acid + NH3 (the enzyme produces (R)-2-phenylpropionic acid with an e.e.-value of 90% at 28% conversion) [Petrickova 2012b]; (R,S)-mandelonitrile + 3 H2O -> mandelic acid + mandelamide + NH3 (the enzyme produces almost no mandelamide at pH 5 (Fig. 1a), while the R-acid is formed with a high enantiomeric excess) [Petrickova 2012b]

Protein in Pseudomonas psychrotolerans L19: studied in [Sun 2015b, Sun 2016]
Substrates and products in Pseudomonas psychrotolerans L19: (R,S)-mandelonitrile + 2 H2O -> (S)-mandelic acid + NH3 (the enzyme hydrolyzes racemic mandelonitrile to (S)-mandelic acid with an enantiomeric excess value of 52.7%) [Sun 2015b]; 1,2-phenylenediacetonitrile + H2O -> 1,2-phenylenediacetic acid + NH3 (activity is 4.2% compared to activity with mandelonitrile) [Sun 2016]; 2-cyanopyridine + 2 H2O -> pyridine 2-carboxylic acid + NH3 (activity is 28% compared to activity with mandelonitrile) [Sun 2016]; benzonitrile + 2 H2O -> benzoate + NH3 (activity is 64% compared to activity with mandelonitrile) [Sun 2016]; activity of less than 1% compared to the activity with madelonitrile: fumaronitrile, 3-hydroxyglutaronitrile, succinonitrile, 3-hydroxypropionitrile. The enzyme hydrolyzes nitriles with diverse structures. Arylacetonitriles are the optimal substrates [Sun 2016]; phenylacetonitrile + 2 H2O -> phenylacetate + NH3 (activity is 404% compared to activity with mandelonitrile) [Sun 2016]

Protein in Bradyrhizobium japonicum USDA 110: studied in [Zhu 2008]
Substrates and products in Bradyrhizobium japonicum USDA 110: 4-chlorobutyronitrile + H2O -> 4-chlorobutyrate + NH3 (59% activity compared to phenylacetonitrile) [Zhu 2008]; mandelonitrile + 2 H2O -> mandelic acid + NH3 (4% activity compared to phenylacetonitrile) [Zhu 2008]; does not use 2-(N,N-dimethylamino)-2-phenylacetonitrile, 2-phenylpropionitrile, and 2-phenylbutyronitrile as substrate [Zhu 2008]; n-butyronitrile + H2O -> n-butyric acid + NH3 (15% activity compared to phenylacetonitrile) [Zhu 2008]; phenylacetonitrile + 2 H2O -> phenylacetic acid + NH3 (100% activity) [Zhu 2008]

Protein in Exophiala oligosperma R1: studied in [Rustler 2008b]
Substrates and products in Exophiala oligosperma R1: 3-cyanopyridine + 2 H2O -> nicotinic acid + NH3 (208% of the rate with benzonitrile, cell extract) [Rustler 2008b]; acrylonitrile + H2O -> acrylic acid + NH3 (121% of the rate with benzonitrile, cell extract) [Rustler 2008b]; benzonitrile + 2 H2O -> benzoic acid + NH3 [Rustler 2008b]; enzyme converts the isomers carrying a substituent in the meta-position with higher relative activities than the corresponding para- or ortho-substituted isomers. Aliphatic substrates such as acrylonitrile and 2-hydroxy-3-butenenitrile are also hydrolysed [Rustler 2008b]; phenylacetonitrile + 2 H2O -> phenylacetate + NH3 (22% of the rate with benzonitrile, cell extract) [Rustler 2008b]

Protein in Alcaligenes faecalis ATCC 8750: studied in [Thuku 2009]; subsp. faecalis [Detzel 2011]
Substrates and products in Alcaligenes faecalis ATCC 8750: (R,S)-mandelonitrile + 2 H2O -> (R)-(-)mandelic acid + NH3 [Thuku 2009]; 4-aminobenzylcyanide + H2O -> 4-aminophenylacetic acid + NH3 (high activity) [Thuku 2009]; benzonitrile + 2 H2O -> benzoic acid + NH3 (low activity) [Thuku 2009]; (R,S)-mandelonitrile + 2 H2O -> (R)-mandelic acid + NH3 [Detzel 2011]

Protein in Alcaligenes faecalis ZJUTB10: studied in [Liu 2011]
Natural substrates and products in Alcaligenes faecalis ZJUTB10: mandelonitrile + 2 H2O -> mandelate + NH3 [Liu 2011]
Substrates and products in Alcaligenes faecalis ZJUTB10: (R,S)-mandelonitrile + 2 H2O -> (R)-mandelic acid + NH3 (product: the enantiomeric excess against (R)-mandelic acid is over 99%) [Liu 2011]; 2-methoxyphenylacetonitrile + 2 H2O -> 2-methoxyphenylacetic acid + NH3 [Liu 2011]; though the enzyme exhibits activity toward both classes of aromatic and arylacetonitriles, the nitrilase shows higher activity toward the arylacetonitriles, substrate specificity and substrate docking study, overview. No activity toward aminobutytonitrile, 2,2-dimethylcyclopropyl cyanide, and 2-amino-2,3-dimethylbutanenitrile, very low activity toward 4-aminobenzonitrile and iminodiacetonitrile, overview [Liu 2011]; phenylacetonitrile + 2 H2O -> phenylacetic acid + NH3 [Liu 2011]

Protein in Luminiphilus syltensis NOR5-1B: studied in [Sun 2015a]
Substrates and products in Luminiphilus syltensis NOR5-1B: acrylonitrile + H2O -> acrylic acid + NH3 (0.05% activity compared to phenylacetonitrile) [Sun 2015a]; fumaronitrile + H2O -> fumaric acid + NH3 (0.72% activity compared to phenylacetonitrile) [Sun 2015a]; iminodiacetonitrile + 2 H2O -> iminodiacetic acid + 2 NH3 (0.05% activity compared to phenylacetonitrile) [Sun 2015a]; malononitrile + H2O -> malonic acid + NH3 (3.7% activity compared to phenylacetonitrile) [Sun 2015a]; mandelonitrile + 2 H2O -> mandelic acid + NH3 (best substrate, 164% activity compared to phenylacetonitrile) [Sun 2015a]

Protein in Aspergillus luchuensis IFO 4308: nit2 (G7X8S6) [Vesela 2016]
Substrates and products in Aspergillus luchuensis IFO 4308: (R,S)-mandelonitrile + 3 H2O -> mandelic acid + mandelamide + NH3 [Vesela 2016]; 1,2-phenylenediacetonitrile + H2O -> 1,2-phenylenediacetic acid + NH3 (low activity) [Vesela 2016]; fumaronitrile + H2O -> fumaric acid + NH3 [Vesela 2016]; very low activity with: benzonitrile, 2-cyanopyridine, 3-cyanopyridine, 4-cyanopyridine [Vesela 2016]; phenylacetonitrile + 2 H2O -> phenylacetate + NH3 [Vesela 2016]

Protein in Auricularia delicata TFB-10046 SS5: nit (A0A0P1DJE3) [Vesela 2016]
Substrates and products in Auricularia delicata TFB-10046 SS5: (R,S)-mandelonitrile + 3 H2O -> mandelic acid + mandelamide + NH3 [Vesela 2016]; 4-cyanopyridine + H2O -> pyridine 4-carboxylic acid + NH3 (low activity) [Vesela 2016]; fumaronitrile + H2O -> fumaric acid + NH3 [Vesela 2016]; very low activity with: benzonitrile, 2-cyanopyridine, 3-cyanopyridine [Vesela 2016]; phenylacetonitrile + 2 H2O -> phenylacetate + NH3 [Vesela 2016]

Protein in Macrophomina phaseolina MS6: MPH_08355 (K2QXC4) [Vesela 2016]
Substrates and products in Macrophomina phaseolina MS6: (R,S)-mandelonitrile + 3 H2O -> mandelic acid + mandelamide + NH3 [Vesela 2016]; 1,2-phenylenediacetonitrile + H2O -> 1,2-phenylenediacetic acid + NH3 [Vesela 2016]; fumaronitrile + H2O -> fumaric acid + NH3 [Vesela 2016]; very low activity with: benzonitrile, 2-cyanopyridine, 3-cyanopyridine, 4-cyanopyridine [Vesela 2016]; phenylacetonitrile + 2 H2O -> phenylacetate + NH3 [Vesela 2016]

Protein in Neurospora crassa OR74A: studied in [Petrickova 2012a]
Natural substrates and products in Neurospora crassa OR74A: phenylacetonitrile + 2 H2O -> phenylacetate + NH3 [Petrickova 2012a]
Substrates and products in Neurospora crassa OR74A: 2-hydroxy-2-phenylacetonitrile + 2 H2O -> 2-hydroxy-2-phenylacetate + NH3 (i.e. (R,S)-mandelonitrile) [Petrickova 2012a]; phenylacetonitrile + 2 H2O -> phenylacetate + NH3 (preferred substrate) [Petrickova 2012a]; phenylpropionitrile + 2 H2O -> phenylpropionate + NH3 [Petrickova 2012a]

Protein in Alcaligenes sp. MTCC 10675: L7RY40 [Bhatia 2014]
Substrates and products in Alcaligenes sp. MTCC 10675: diphenylacetonitrile + H2O -> diphenylacetic acid + NH3 [Bhatia 2014]; mandelonitrile + 2 H2O -> mandelic acid + NH3 [Bhatia 2014]; the purified enzyme has very little activity against heterocyclic and aliphatic nitriles like 2-cyanopyridine and 4-cyanopyridine, and no activity is recorded against aromatic nitriles like benzonitrile, 4-hydroxynitrile, and tolunitrile [Bhatia 2014]; phenylacetonitrile + 2 H2O -> phenylacetic acid + NH3 (best substrate) [Bhatia 2014]

References:
[Mauger 1990] Mauger, J.; Nagasawa, T.; Yamada, H. Occurrence of a novel nitrilase, arylacetonitrilase, in Alcaligenes faecalis JM3 (1990), Arch. Microbiol., 155, 1-6.
[Nagasawa 1990] Nagasawa, T.; Mauger, J.; Yamada, H. A novel nitrilase, arylacetonitrilase, of Alcaligenes faecalis JM3. Purification and characterization (1990), Eur. J. Biochem., 194, 765-772.
[Kiziak 2005] Kiziak, C.; Conradt, D.; Stolz, A.; Mattes, R.; Klein, J. Nitrilase from Pseudomonas fluorescens EBC191: cloning and heterologous expression of the gene and biochemical characterization of the recombinant enzyme (2005), Microbiology, 151, 3639-3648.
[Rustler 2008a] Rustler, S.; Motejadded, H.; Altenbuchner, J.; Stolz, A. Simultaneous expression of an arylacetonitrilase from Pseudomonas fluorescens and a (S)-oxynitrilase from Manihot esculenta in Pichia pastoris for the synthesis of (S)-mandelic acid (2008), Appl. Microbiol. Biotechnol., 80, 87-97.
[Zhu 2008] Zhu, D.; Mukherjee, C.; Yang, Y.; Rios, B.E.; Gallagher, D.T.; Smith, N.N.; Biehl, E.R.; Hua, L. A new nitrilase from Bradyrhizobium japonicum USDA 110. Gene cloning, biochemical characterization and substrate specificity (2008), J. Biotechnol., 133, 327-333.
[Kiziak 2007] Kiziak, C.; Klein, J.; Stolz, A. Influence of different carboxy-terminal mutations on the substrate-, reaction- and enantiospecificity of the arylacetonitrilase from Pseudomonas fluorescens EBC191 (2007), Protein Eng. Des. Sel., 20, 385-396.
[Rustler 2008b] Rustler, S.; Chmura, A.; Sheldon, R.A.; Stolz, A. Characterisation of the substrate specificity of the nitrile hydrolyzing system of the acidotolerant black yeast Exophiala oligosperma R1 (2008), Stud. Mycol., 61, 165-174.
[Thuku 2009] Thuku, R.; Brady, D.; Benedik, M.; Sewell, B. Microbial nitrilases: Versatile, spiral forming, industrial enzymes (2009), J. Appl. Microbiol., 106, 703-727.
[Sosedov 2009] Sosedov, O.; Matzer, K.; Buerger, S.; Kiziak, C.; Baum, S.; Altenbuchner, J.; Chmura, A.; van Rantwijk, F.; Stolz, A. Synthesis of enantiomerically pure (S)-mandelic acid using anoxynitrilasenitrilase bienzymatic cascade: a nitrilase surprisingly shows nitrile hydratase activity (2009), Adv. Synth. Catal., 351, 1531 - 1538.
[Mateo 2006a] Mateo, C.; Fernandes, B.; van Rantwijk, F.; Stolz, A.; Sheldon, R.A. Stabilisation of oxygen-labile nitrilases via co-aggregation with poly(ethyleneimine) (2006), J. Mol. Catal. B, 38, 154-157.
[Mateo 2006b] Mateo, C.; Chmura, A.; Rustler, S.; van Rantwijk, F.; Stolz, A.; Sheldon, R.A. Synthesis of enantiomerically pure (S)-mandelic acid using anoxynitrilasenitrilase bienzymatic cascade: a nitrilase surprisingly shows nitrile hydratase activity (2006), Tetrahedron Asymmetry, 17, 320-323.
[Baum 2012] Baum, S.; Williamson, D.S.; Sewell, T.; Stolz, A. Conversion of sterically demanding alpha,alpha-disubstituted phenylacetonitriles by the arylacetonitrilase from Pseudomonas fluorescens EBC191 (2012), Appl. Environ. Microbiol., 78, 48-57.
[Petrickova 2012a] Petrickova, A.; Vesela, A.B.; Kaplan, O.; Kubac, D.; Uhnakova, B.; Malandra, A.; Felsberg, J.; Rinagelova, A.; Weyrauch, P.; K?en, V.; Bezouska, K.; Martinkova, L. Purification and characterization of heterologously expressed nitrilases from filamentous fungi (2012), Appl. Microbiol. Biotechnol., 93, 1553-1561.
[Detzel 2011] Detzel, C.; Maas, R.; Jose, J. Autodisplay of nitrilase from Alcaligenes faecalis in E. coli yields a whole cell biocatalyst for the synthesis of enantiomerically pure (R)-mandelic Acid (2011), ChemCatChem, 3, 719-725.
[Liu 2011] Liu, Z.Q.; Dong, L.Z.; Cheng, F.; Xue, Y.P.; Wang, Y.S.; Ding, J.N.; Zheng, Y.G.; Shen, Y.C. Gene cloning, expression, and characterization of a nitrilase from Alcaligenes faecalis ZJUTB10 (2011), J. Agric. Food Chem., 59, 11560-11570.
[Sosedov 2015] Sosedov, O.; Stolz, A. Improvement of the amides forming capacity of the arylacetonitrilase from Pseudomonas fluorescens EBC191 by site-directed mutagenesis (2015), Appl. Microbiol. Biotechnol., 99, 2623-2635.
[Bhatia 2014] Bhatia, S.; Mehta, P.; Bhatia, R.; Bhalla, T. Purification and characterization of arylacetonitrile-specific nitrilase of Alcaligenes sp. MTCC 10675 (2014), Biotechnol. Appl. Biochem., 61, 459-465.
[Sun 2015a] Sun, H.; Gao, W.; Fan, H.; Wang, H.; Wei, D. Cloning, purification and evaluation of the enzymatic properties of a novel arylacetonitrilase from Luminiphilus syltensis NOR5-1B: a potential biocatalyst for the synthesis of mandelic acid and its derivatives (2015), Biotechnol. Lett., 37, 1655-1661.
[Petrickova 2012b] Petrickova, A.; Sosedov, O.; Baum, S.; Stolz, A.; Martinkova, L. Influence of point mutations near the active site on the catalytic properties of fungal arylacetonitrilases from Aspergillus niger and Neurospora crassa (2012), J. Mol. Catal. B, 77, 74-80.
[Vesela 2016] Vesela, A.B.; Rucka, L.; Kaplan, O.; Pelantova, H.; Ne?vera, J.; Patek, M.; Martinkova, L. Bringing nitrilase sequences from databases to life the search for novel substrate specificities with a focus on dinitriles (2016), Appl. Microbiol. Biotechnol., 100, 2193-2202 .
[Eppinger 2019] Eppinger, E.; Stolz, A. Conversion of phenylglycinonitrile by recombinant Escherichia coli cells synthesizing variants of the arylacetonitrilase from Pseudomonas fluorescens EBC191 (2019), Appl. Microbiol. Biotechnol., 103, 6737-6746 .
[Sun 2015b] Sun, H.; Wang, H.; Gao, W.; Chen, L.; Wu, K.; Wei, D. Directed evolution of nitrilase PpL19 from Pseudomonas psychrotolerans L19 and identification of enantiocomplementary mutants toward mandelonitrile (2015), Biochem. Biophys. Res. Commun., 468, 820-825 .
[Sun 2016] Sun, H.; Gao, W.; Wang, H.; Wei, D. Expression, characterization of a novel nitrilase PpL19 from Pseudomonas psychrotolerans with S-selectivity toward mandelonitrile present in active inclusion bodies (2016), Biotechnol. Lett., 38, 455-461 .
[Brunner 2018] Brunner, S.; Eppinger, E.; Fischer, S.; Groening, J.; Stolz, A. Conversion of aliphatic nitriles by the arylacetonitrilase from Pseudomonas fluorescens EBC191 (2018), World J. Microbiol. Biotechnol., 34, 91 .